One subsystem of iCstr1116FB23 (BioModels MODEL2304270004), a genome-scale metabolic model of Corynebacterium striatum: 2 reactions and 2 genes.

1. Fatty-acid-CoA thioesterase (hexadecanoate), EC 3.1.2.2, 3.1.2.22
   H2O + Palmitoyl-CoA (n-C16:0CoA) → CoA + H+ + Hexadecanoate (n-C16:0)  (default)
   Genes: I6I73_09765 or I6I73_00665

2. Fatty-acid-CoA thioesterase (octadecanoate), EC 3.1.2.2
   H2O + Stearoyl-CoA (n-C18:0CoA) → CoA + H+ + Octadecanoate (n-C18:0)  (default)
   Genes: I6I73_00665

Subsystem: Biosynthesis of unsaturated fatty acids